Organism: Rattus norvegicus (Rat)

Member: Glutathione hydrolase 1 proenzyme, gene Ggt1, UniProt P07314, EC 3.4.19.13, 2.3.2.2, 3.4.19.14
  an N-terminal (5-L-glutamyl)-[peptide] + an alpha-amino acid <=> 5-L-glutamyl amino acid + an N-terminal L-alpha-aminoacyl-[peptide] [RHEA:23904] PMID:6122208
  glutathione + H2O => L-cysteinylglycine + L-glutamate [RHEA:28807] PMID:6122208
  an S-substituted glutathione + H2O => an S-substituted L-cysteinylglycine + L-glutamate [RHEA:59468]
  leukotriene C4 + H2O => leukotriene D4 + L-glutamate [RHEA:31563] PMID:6122208
  (13R)-S-glutathionyl-(14S)-hydroxy-(4Z,7Z,9E,11E,16Z,19Z)-docosahexaenoate + H2O => (13R)-S-cysteinylglycyl-(14S)-hydroxy-(4Z,7Z,9E,11E,16Z,19Z)-docosahexaenoate + L-glutamate [RHEA:53512]
  Regulation: Activated by autocatalytic cleavage.
  Location: Cell membrane; Single-pass type II membrane protein
  Evidence for the pathway: curator inference (PMID:6122208)
Member: Glutathione hydrolase 5 proenzyme, gene Ggt5, UniProt Q9QWE9, EC 3.4.19.13, 2.3.2.2, 3.4.19.14
  glutathione + H2O => L-cysteinylglycine + L-glutamate [RHEA:28807]
  an S-substituted glutathione + H2O => an S-substituted L-cysteinylglycine + L-glutamate [RHEA:59468]
  leukotriene C4 + H2O => leukotriene D4 + L-glutamate [RHEA:31563]
  S-[(2E,6E,10E)-geranylgeranyl]-L-glutathione + H2O => S-[(2E,6E,10E)-geranylgeranyl]-L-cysteinylglycine + L-glutamate [RHEA:65120]
  an N-terminal (5-L-glutamyl)-[peptide] + an alpha-amino acid => 5-L-glutamyl amino acid + an N-terminal L-alpha-aminoacyl-[peptide] [RHEA:23904]
  Regulation: Inhibited by serine-borate.
  Location: Membrane; Single-pass type II membrane protein
  Function: Cleaves the gamma-glutamyl bond of extracellular glutathione tripeptide (gamma-Glu-Cys-Gly) and certain glutathione conjugates (By similarity). Hydrolyzes glutathione releasing L-Glu and Cys-Gly dipeptide which is further metabolized to maintain extracellular cysteine levels but also to provide cysteine necessary for intracellular glutathione synthesis (By similarity). Among glutathione-S-conjugates metabolizes leukotriene C4 (LTC4) and S-geranylgeranyl-glutathione (GGG), but is inactive toward gamma-glutamyl leucine. Converts extracellular LTC4 to LTD4 during acute inflammatory response. Acts as a negative regulator of GGG bioactivity. GGT5 (via GGG catabolism) and ABCC1 (via extracellular transport) establish GGG gradients within lymphoid tissues to position P2RY8-positive lymphocytes at germinal centers in lymphoid follicles and restrict their chemotactic transmigration from blood vessels to bone marrow parenchyma (By similarity). The transpeptidation reaction, i.e. the transfer of gamma-glutamyl moiety to an acceptor molecule to yield a new gamma-glutamyl compound requires high concentration of dipeptide acceptor and is considered nonphysiological (By similarity).
  Evidence for the pathway: by similarity

Pathway: leukotriene D4 biosynthesis (lipid metabolism) in Rattus norvegicus (Rat).
